1-(13Z-docosenoyl)-2-(9Z-octadecenoyl)-sn-glycero-3-phosphocholine (cpd25215) in ModelSEED biochemistry

formula C48H92NO8P, charge 0, mass 841.0; SMILES CCCCCCCC/C=C\CCCCCCCCCCCC(=O)OC[C@H](COP(=O)([O-])OCC[N+](C)(C)C)OC(=O)CCCCCCC/C=C\CCCCCCCC; InChIKey CZZWUVSNBSTVTM-ACZCORRTSA-N

Synonyms: 1-22:1-2-18:1-phosphatidylcholine; 22:1-18:1-PC; phosphatidylcholine (1-22:1-2-18:1)

MetaCyc CPD-8378

Formed in:
- H2O [inside] + ATP [inside] + 1-(13Z-docosenoyl)-2-(9Z-octadecenoyl)-sn-glycero-3-phosphocholine [inside] => ADP [inside] + Phosphate [inside] + H+ [inside] + 1-(13Z-docosenoyl)-2-(9Z-octadecenoyl)-sn-glycero-3-phosphocholine [outside] (rxn18306, EC 3.6.3.1)